Pathway: Siderophore biosynthesis
Organism: Staphylococcus aureus (strain COL)

Class: Siderophore biosynthesis

Member: N-(2-amino-2-carboxyethyl)-L-glutamate synthase, gene sbnA (SACOL0100), UniProt Q5HJQ3, EC 2.5.1.140
  O-phospho-L-serine + L-glutamate = N-[(2S)-2-amino-2-carboxyethyl]-L-glutamate + phosphate + H(+) [RHEA:52384]
  Cofactors: pyridoxal 5'-phosphate
  Function: Catalyzes the synthesis of N-((2S)-2-amino-2-carboxyethyl)-L-glutamate (ACEGA) from O-phospho-L-serine and L-glutamate. Involved in the biosynthesis of L-2,3-diaminopropionic acid (L-Dap), a precursor of staphyloferrin B and antibiotics.
  Evidence for the pathway: by similarity
